Text mining of the figure suggests these Homo sapiens genes: IRS1, GRB2, SOS1, PTEN, RAF1, MTOR, EIF4E, ELK1

Caption: IGF-1 acts on its receptor to initiate several pathways responsible for protein translation, which in turn aids in cell growth, migration and differentiation. Activation of the PI3K/Akt/mTOR pathway by IGF-1 leads to activation of S6 kinase proteins and phosphorylation of eIF4E, which in turn lead to increased mRNA translation (). IGF-1 also activates the MAPK pathway, which increases neuronal proliferation via ERK activation and increases gene transcription via ELK1 activation (()Abbreviations: IGF-1, insulin-like growth factor 1; IRS-1, insulin receptor substrate 1, PI3K., phosphatidylinositol-3 kinase; PTEN, phosphate and tensin homolog; Akt, serine/threonine-specific protein kinase; mTOR, mammalian target of rapamycin; FMRP, Fragile X mental retardation protein; S6K, P70-S6 kinase 1; eIF4E, eukaryotic translation initiation factor 4E; Shc, Src-homology and collagen homology; SOS1, son of sevenless homolog 1; GRB2, growth factor receptor-bound protein 2; Raf1, Rapidly accelerating fibrosarcoma kinase protein 1; MEK, MAPK/ERK kinase or mitogen-activated protein kinases/extracellular signal-regulated kinases; ELK1, ETS-domain protein Elk-1
Paper: The Therapeutic Potential of Insulin-Like Growth Factor-1 in Central Nervous System Disorders. Jesse Costales, et al. Neurosci Biobehav Rev. ;63:207-222. PMC4790729, Figure 1
Pathway figure: Therapeutic Potential of Insulin-Like Growth Factor-1 in Central Nervous System Disorders
